MNXR135031: Reduced ferredoxin:dinitrogen oxidoreductase (ATP-hydrolysing)

Reaction: hydrazine (MNXM728383) + 2 e(-) (MNXM861) = NH4(+) (MNXM729302)
Not balanced or not checked.
Compounds:
- hydrazine (MNXM728383; chebi:15571), H4N2, charge 0, SMILES [H]N([H])N([H])[H]
- e(-) (MNXM861; chebi:10545)
- NH4(+) (MNXM729302; chebi:28938), H4N, charge 1, SMILES [H][N+]([H])([H])[H]
EC numbers: 1.18.6.1 (nitrogenase)

The same reaction in each source database:
- ModelSEED rxn05780 (Reduced ferredoxin:dinitrogen oxidoreductase (ATP-hydrolysing)): 2 H+ + Hydrazine + 2 e- = NH3
